Pathway figure: Nicotine Modulation of Fear Memories and Anxiety: Implications for Learning and Anxiety Disorders
Paper: Nicotine Modulation of Fear Memories and Anxiety: Implications for Learning and Anxiety Disorders. Munir Gunes Kutlu, et al. Biochem Pharmacol. ;97(4):498-511. PMC4600451, F2
Possible Homo sapiens genes, matched automatically to the figure's text: CREB3L3, CREB3, MAPK3, GRIN1, ATF2, CREB1, CREB3L2, CREB3L1, CREB5, PRKAR2A, PRKAR2B, MAPK1, MMD, GRIN3A, GRIN3B, ATF1, GRIN2A, CREM, CREB3L4, PRKAR1B, PRKACB, PRKACG, PRKAR1A, GRIN2B, GRIN2C, GRIN2D, PRKACA

Caption: Glutamate binds to NMDARs, leading to Ca2+ influx and PKA phosphorylation, which in turn, directly and indirectly through ERK1/2, activates CREB. Acetylcholine also triggers a Ca2+ influx by binding to the nAChRs, which can modulate this cell signaling cascade.
